MNXR162873: Triacylglycerol acylhydrolase (16:0/20:5(5Z,8Z,11Z,14Z,17Z)/22:6(4Z,7Z,10Z,13Z,16Z,19Z))

Reaction: 1,2-Diacyl-sn-glycerol(16:0/20:5(5Z,8Z,11Z,14Z,17Z)) + (4Z,7Z,10Z,13Z,16Z,19Z)-docosahexaenoate = Triacylglycerol (16:0/20:5(5Z,8Z,11Z,14Z,17Z)/22:6(4Z,7Z,10Z,13Z,16Z,19Z)) + H2O
Not balanced or not checked.

The same reaction in each source database:
- BiGG TAGAH_PALM_EPA_DHA_c (Triacylglycerol acylhydrolase (16:0/20:5(5Z,8Z,11Z,14Z,17Z)/22:6(4Z,7Z,10Z,13Z,16Z,19Z))): H+ + Cervonic acid, C22:6 n-3 + 1,2-Diacyl-sn-glycerol(16:0/20:5(5Z,8Z,11Z,14Z,17Z)) = H2O H2O + Triacylglycerol (16:0/20:5(5Z,8Z,11Z,14Z,17Z)/22:6(4Z,7Z,10Z,13Z,16Z,19Z))
